Torres2019 - Contextualized P. pastoris GSMM under glucose growth and various oxygenation levels (BioModels MODEL1910040001): Glutamine Metabolism
Organism: Komagataella pastoris
3 reactions and 5 genes.

1. anthranilate synthase (ANS), EC 4.1.3.27
   L-Glutamine + chorismate → H+ + L-Glutamate + Pyruvate + Anthranilate  (cytosol)
   Genes: COBRAProtein673 [PAS_chr3_0962] or COBRAProtein672 [PAS_chr2-1_0158] or COBRAProtein652 [PAS_chr2-2_0075]

2. glutamine synthetase (GLNS), EC 6.3.1.2
   Ammonium + L-Glutamate + ATP → H+ + Phosphate + L-Glutamine + ADP  (cytosol)
   Genes: COBRAProtein789 [PAS_chr4_0785]

3. glutamine-fructose-6-phosphate transaminase (GF6PTA), EC 2.6.1.16
   L-Glutamine + D-Fructose 6-phosphate → L-Glutamate + D-Glucosamine 6-phosphate  (cytosol)
   Genes: COBRAProtein85 [PAS_chr2-1_0626]

Genes: COBRAProtein673, COBRAProtein672, COBRAProtein652, COBRAProtein85, COBRAProtein789